Reaction: CO2 (MNXM13) + a reduced ferredoxin [iron-sulfur] cluster (MNXM169) + (indol-3-yl)acetyl-CoA (MNXM735462) = an oxidized ferredoxin [iron-sulfur] cluster (MNXM178) + indole-3-pyruvate (MNXM315) + CoA (MNXM727276)
Not balanced or not checked.
Compounds:
- CO2 (MNXM13; chebi:16526), CO2, charge 0, SMILES O=C=O
- a reduced ferredoxin [iron-sulfur] cluster (MNXM169; metacycM:Reduced-ferredoxins), Fe2S2*8, charge 1, SMILES [*][*][Fe+2]1([*][*])[S-2][Fe+3]([*][*])([*][*])[S-2]1
- (indol-3-yl)acetyl-CoA (MNXM735462; chebi:57271), C31H39N8O17P3S, charge -4, SMILES CC(C)(COP(=O)([O-])OP(=O)([O-])OC[C@H]1O[C@@H](N2C=NC3=C2N=CN=C3N)[C@H](O)[C@@H]1OP(=O)([O-])[O-])[C@@H](O)C(=O)NCCC(=O)NCCSC(=O)CC1=CNC2=C1C=CC=C2
- an oxidized ferredoxin [iron-sulfur] cluster (MNXM178; metacycM:Oxidized-ferredoxins), Fe2S2*8, charge 2, SMILES [*][*][Fe+3]1([*][*])[S-2][Fe+3]([*][*])([*][*])[S-2]1
- indole-3-pyruvate (MNXM315; chebi:17640), C11H8NO3, charge -1, SMILES O=C([O-])C(=O)CC1=CNC2=C1C=CC=C2
- CoA (MNXM727276; chebi:57287), C21H32N7O16P3S, charge -4, SMILES CC(C)(COP(=O)([O-])OP(=O)([O-])OC[C@H]1O[C@@H](N2C=NC3=C2N=CN=C3N)[C@H](O)[C@@H]1OP(=O)([O-])[O-])[C@@H](O)C(=O)NCCC(=O)NCCS

The same reaction in each source database:
- KEGG: Indolepyruvate + CoA + Oxidized ferredoxin <=> S-2-(Indol-3-yl)acetyl-CoA + CO2 + Reduced ferredoxin
- ModelSEED: CoA + Indolepyruvate + Oxidizedferredoxin = CO2 + H+ + S-2-(Indol-3-yl)acetyl-CoA + Reducedferredoxin

Names: 3-(indol-3-yl)pyruvate:ferredoxin oxidoreductase (decarboxylating,CoA-indole-acetylating); (decarboxylating,CoA-indole-acetylating); 3-(indol-3-yl)pyruvate:ferredoxin oxidoreductase; R07161; indolepyruvate ferredoxin oxidoreductase
EC numbers: 1.2.7.8 (indolepyruvate ferredoxin oxidoreductase)
Source identifiers: KEGG R07161, ModelSEED rxn07193
MetaNetX MNXR149771
